Organism: Homo sapiens
Source: miRTarBase
Content: experimentally tested microRNA to target interactions; genes are those of the organism named

Weak evidence from HITS-CLIP, PMID 19536157 (4):
SYTL4, STK40, NFATC4, SH2D5

Weak evidence from HITS-CLIP, PMID 23313552 (6):
SERPINH1, ARID1A, BRWD1, ZBTB25, KRT80, CDK1

Weak evidence from HITS-CLIP, PMID 23824327 (9):
IFI44L, WEE2, TP73, RORA, VAT1, MED28, KIF1B, DNAJB5, MEX3A

Weak evidence from HITS-CLIP, PMID 28735896 (2):
- XPC (XPC complex subunit, DNA damage recognition and repair factor)
- GPER1 (G protein-coupled estrogen receptor 1)

Weak evidence from PAR-CLIP, PMID 20371350 (1):
- PTMA (prothymosin alpha)

Weak evidence from PAR-CLIP, PMID 21572407 (2):
ANKRD27, RTL6

Weak evidence from PAR-CLIP, PMID 22012620 (4):
ACTN4, KCNN1, PDE4C, PLEKHM2

Weak evidence from PAR-CLIP, PMID 22100165 (1):
TP53INP1

Weak evidence from PAR-CLIP, PMID 22291592 (3):
FLG2 PLAAT3 RGS11

Weak evidence from PAR-CLIP, PMID 23592263 (5):
CCDC9B, CDK6, CREBRF, MKNK2, SACK1G

Weak evidence from PAR-CLIP, PMID 26701625 (1):
PHB2

microRNA: hsa-miR-4750-3p
